Binding of agonist, Ionotropic glutamate receptors leads to Overactivation, NMDARs
Key event relationship 919, AOP-Wiki
Upstream event: Binding of agonist, Ionotropic glutamate receptors
Downstream event: Overactivation, NMDARs

Taxa (evidence): Human, rat, mouse (high), human and other cells in culture (high)
Life stages: During brain development, adulthood and aging (high)
Sex: Unspecific (high)

Part of:
- Binding of agonists to ionotropic glutamate receptors in adult brain causes excitotoxicity that mediates neuronal cell death, contributing to learning and memory impairment. (AOP 48)
- Binding of chemicals to ionotropic glutamate receptors leads to impairment of learning and memory via loss of drebrin from dendritic spines of neurons (AOP 475)

Description:
NMDARs can be activated indirectly through initial activation of KA/AMPARs as it happens in the case of DomA exposure. DomA is an agonist of
presynaptic and postsynaptic KARs and sustained activation of these receptors by DomA results in massive ion flux and excessive release of glutamate
from excitatory terminals causing depolarization of the postsynaptic neuron (as descibed in MIE). Upon this depolarization the Mg2+ block is removed
from the pore of NMDARs, resulting in their activation allowing sodium, potassium, and, importantly, calcium ions to enter into a cell. The sustained
exposure to DomA causes pathological overactivation of NMDARs.
In the case of exposure to glufosinate NMDARs activation is triggered by direct, sustained binding of glufosinate to the NMDARs.

Biological plausibility:
NMDARs are unique among ligand-gated ion channels in that their activation requires binding of two co-agonists, glycine and endogenous
neurotransmitter, L-glutamate. Physiologically, however, glycine and glutamate have distinct functions. While L-glutamate is released from specific
presynaptic terminals, low concentrations of ambient glycine present at the synapse are thought to be sufficient to allow receptor activation.
There is a clear understanding that binding of glutamate or its analogue will activate NMDA receptor (accepted dogma). The prolonged activation of
NMDARs will lead to a pathological over-activation of a receptor leading to excitotoxicity (minor role of KA/AMPARs), allowing high levels of calcium
ions to enter the cell. However, KA/AMPARs play an important role for indirect NMDAR activation since (almost always) an initial activation of these
receptors triggers depolarization of postsynaptic neurons that relieves the block of the channel pore by Mg2+, resulting in NMDAR activation.
NMDA receptors are formed by a ligand binding domain (LBD) and an ion channel that are considered the core structural and functional elements of
the receptors. There is a clear understanding of how agonist binding leads to channel opening that relies on structural (e.g. crystallography or NMR)
and functional (e.g. UV and IR spectrometric measurements) experimental studies of the water-soluble LBD combined with functional studies of the
intact receptor. After the initial agonist binding, a conformational change—so-called clam shell closure—that prevents agonist dissociation occurs
followed by a conformational change in the ion channel that is tightly coupled to that in the LBD (reviewed in Traynelis et al., 2010).
Consequently it can be stated that there is a clear structural and functional mechanistic understanding in this KER between MIE (Binding of agonist to
glutamate ionotropic receptors) and KE1, NMDAR overactivation that, as explained above, can be triggered by direct binding to NMDAR or indirectly,
through initial activation of KA/AMPARs as it happens in the case of exposure to glufosinate and DomA respectively, two stressors described in this
AOP.
Indeed, domoic acid has a very strong affinity for the ionotropic glutamate receptors, the activation of which results in excitotoxicity, initiated by an
integrative action of ionotropic receptors at both sides of the synapse blocking the channel from rapid desensitization. It has a synergistic effect with
endogenous glutamate and it acts mainly as an agonist for presynaptic and postsynaptic kainate receptors. Activation of ionotropic receptors leads to
the influx of Na+, K+ and Ca2+, particulary after activation of NMDARs. In combination with the inhibitory GABA neurotransmitter, glutamate
contributes to the control of overall neuronal excitability.
Gufosinate (GLF) triggers alterations in glutamatergic signaling through direct binding and activation of NMDARs (Lantz et al., 2014: Matsumura et al.,
2001). GLF agonist action at the NMDAR is expected to occur through interaction with the glutamate binding site and requires binding of the glycine
co-agonist as well as release of the magnesium block from the channel pore. Additionally, the possible inhibition by GLF of the high affinity glutamate
re-uptake transporter, especially GLT-I was studied to determine whether GLF could increase the levels of endogenous glutamate at the synaptic cleft,
resulting in over activation of NMDARs. Such mechanism was excluded by Lantz (Lantz et al., 2014) but suggested by other studies (Watanabe and
Sano, 1998).

Empirical evidence:
Include consideration of temporal concordance here
There is well established understanding of NMDAR activation by endogenous agonist glutamate that happens in the absence of the Mg2+ block under
conditions of depolarized post-synaptic membrane(accepted dogma) (Blanke et al., 2009a and b; Enoki R, et al.,2004).
Single channel behavior of NMDARs from hippocampal CA1 neurons was studied using very low glutamate concentrations to improve temporal
resolution of individual glutamate binding events. Openings resulting from individual receptor activations showed surprising complexity: they consist of
a long cluster of bursts of openings. Furthermore, the NMDARs appeared to have different gating modes, occasionally entering periods of very high
open probability (Gibb et al., 1991).
Single channel analysis also provided insight in how NMDARs function at the synapse. In response to a brief pulse of glutamate, mimicking synaptic
release, NMDARs activate slowly over hundreds of milliseconds and continue activating long after all glutamate has been removed from the synaptic
cleft, thereby briefly “memorizing” the occurrence of a synaptic input. Single channel analysis of NR1 and NR2A receptors indicates that after a brief
pulse of glutamate, receptors enter a high affinity closed state from which either channel opening or agonist unbinding occurs with approximately
equal probability (Popescu et al., 2004). A single synaptic event is therefore expected to only partially activate NMDARs. Consequently, a closely
spaced second pulse of agonist is able to further increase the open probability, endowing the NMDAR with an ability to decode synaptic input
frequency.
Domoic acid is an agonist for presynaptic and postsynaptic kainate receptors, however indirectly also activates NMDA receptors. Kainate receptors
are localized both at presynaptic and postsynaptic sites. At presynaptic sites, they directly affect transmitter release from both excitatory and inhibitory
neuron terminals. At postsynaptic sites, kainate receptors lead to cell depolarization, which would bring the neuron closer to its spike firing threshold.
By having this dual localization, kainate receptors help in the control of neuronal excitability. However, sustained activation of postsynaptic kainate
receptors by domoic acid results in massive ion flux and excessive release of glutamate from excitatory terminals. The released glutamate in turn
activates NMDA receptors, which have lost their physiologic Mg2++ block because of domoic acid–induced depolarization. The final event is an
increase of NMDA-mediated Ca2++ flux and subsequent activation of intracellular pro-oxidative cascades and ion imbalances, eventually leading to
excitotoxicity-mediated neuronal death (Babot et al., 2005;Giordano et al., 2006).
Kainate receptors are widely expressed in the hippocampus. Glutamatergic granule cells in the hippocampus express these receptors, suggesting that
cell death found after domoic acid intoxication may be produced by hyperstimulation of NMDA receptor after glutamate is released in excess. In
agreement with this hypothesis, the seriously damaged CA3 area of the hippocampus receives projections from hippocampal granule cells. Qiu and
Curras-Collazo (Qiu et al., 2006a) elegantly demonstrated that domoic acid first targets kainate receptors in the hippocampus by blocking its effects in
vivo with a kainate receptor antagonist. The sequential involvement of distinct glutamate receptors was confirmed and further elucidated in rat mixed
cortical cell and hippocampal slice cultures (Jakobsen et al., 2002; Qiu et al., 2006b).
Using primary cultures of rodent cerebellar granule cells, an in vitro model mainly constituted by glutamatergic neurons that express both NMDA and
kainate receptors it was proved that domoic acid increased glutamate release, intracellular calcium, and cell death, which were prevented by kainate
and NMDA receptor antagonists (Berman and Murray, 1997; Vale-Gonzalez et al., 2006) confirming that DomA toxicity is mediated by both KA and
NMDARs.
Glufosinate (GLF) and its primary metabolite N-acetylglufosinate (NAcGLF) interaction with NMDARs was studied in the primary culture of rat cortical
neurons by performing [3H]CGP 39653 binding experiments. The results showed that their binding affinity to NMDAR (IC50, GLF 668 uM and NAcGLF
approximately 100 uM) corresponded to the concentration that produce the highest increase of mean firing rate. Furthermore, they produced biphasic
MFR profile, specific to NMDAR agonists. The obtained results suggest that GLF and NAcGLF can produce both effects,excitatory and inhibitory on
network activity through direct activation of NMDARs (Lantz et al., 2014).
Direct activation of NMDARs by GLF is also suggested by in vivo studies where three NMDA receptor antagonists, dizocilpine, LY235959, and Compound
40, and AMPA/KA antagonist, NBQX, were co-administrated with glufosinate ammonium (80 mg/kg, intraperitoneally) in mice. Statistical analyses
showed that the NMDA receptor antagonists markedly inhibited the GLF-induced convulsions, while the AMPA/KA receptor antagonist had no effect.
These results suggest that the convulsion caused by glufosinate ammonium were mediated through activation of NMDA receptors (Matsumura et al.,
2001).

Uncertainties and inconsistencies:
The increase in MFR induced by GLF in neuronal networks was significantly blocked by MK-801 but not entirely suggesting that GLF can increase
activity in the MEA system through non-synaptic NMDARs, since these are not blocked by MK-801.
It is not entirely clear whether GLF can work through an inhibition of the glutamate reuptake transporter, GLT-I, increasing the concentration of
endogenous glutamate at the synaptic cleft and subsequently resulting in over activation of NMDARs (Lantz et al., 2014: Watanabe and Sano, 1998).
Further studies are necessary to determine whether this alternative mechanism of GLF-induced NMDAR overactivation takes place.
Additionally GLF also modulates glutamine synthetase (GS) activity. Since, astrocytic GS in the brain participates in the metabolic regulation of glutamate (endogenous agonist of NMDAR) it is not clear if this pathway contributes to NMDAR activation too.

Quantitative understanding:
Is it known how much change in the first event is needed to impact the second?
Are there known modulators of the response-response relationships?
Are there models or extrapolation approaches that help describe those relationships?
To predict how potent an agonist can be, it is usually based on the half maximal effective concentration (EC50) that induces the currents through
NMDA receptors of brain slices and cells (or in recombinantly expressed proteins of these receptors). Traynelis et al. 2010 summarised the IC50 values
for agonists of the different NMDA receptor subunits.
The activation effect (efficacy) of agonist on NMDA receptor have been found to be dependent on:
-the type of subunits that form the NMDA receptor
-the chemical structure of the agonist
-the binding site of a receptor that the agonist prefers
-how tightly an agonist binds to the receptor (affinity)
Glufosinate and its primary metabolite N-acetylglufosinate NAcGLF bind to the NMDAR with the following affinity: the IC50 value for GLF was 668 mM
and for NAcGLF was about 100 mM.

Taxonomic applicability:
Various studies suggest the existence of functional NMDA-like receptors in invertebrates (Xia et al., 2005). Fly and rodent NMDARs exhibit several
important differences (Murphy and Glanzman, 1997). The expression and function of NMDA receptors in rodent and primates is well characterized in
the existing literature.

References:
Babot Z, Cristofol R, Sun˜ol C.,Excitotoxic death induced by released glutamate in depolarized primary cultures of mouse cerebellar granule cells is
dependent on GABAA receptors and niflumic acidsensitive chloride channels. Eur J Neurosci., 2005, 21: 103–112.
Blanke ML, VanDongen AMJ., Activation Mechanisms of the NMDA Receptor. In: Van Dongen AM, editor. Biology of the NMDA Receptor. Boca Raton
(FL): CRC Press; 2009a. Chapter 13. Frontiers in Neuroscience.
Blanke ML., and Antonius M.J. VanDongen, Activation Mechanisms of the NMDA Receptor in Biology of the NMDA Receptor,2009b, Chapter 13, Van Dongen AM, editor. Boca Raton (FL): CRC Press.
Berman FW, Murray TF., Domoic acid neurotoxicity in cultured cerebellar granule neurons is mediated predominantly by NMDA receptors that are
activated as a consequence of excitatory amino acid release. J Neurochem., 1997, 69: 693–703.
Enoki R, et al., NMDAR-mediated depolarizing after-potentials in the basal dendrites of CA1 pyramidal neurons. Neurosci Res., 2004, 48: 325-337.
Gibb AJ, Colquhoun D. Glutamate activation of a single NMDAR-channel produces a cluster of channel openings. Proc. R. Soc. Lond. (Biol.) 1991, 243:
39-47.
Giordano G, White CC, McConnachie LA, Fernandez C, Kavanagh TJ, Costa LG., Neurotoxicity of domoic Acid in cerebellar granule neurons in a genetic
model of glutathione deficiency. Mol Pharmacol., 2006, 70: 2116–2126.
Jakobsen B, Tasker A, Zimmer J., Domoic acid neurotoxicity in hippocampal slice cultures. Amino Acids, 2002, 23: 37–44.
Lantz Stephen R , Cina M. Mack , Kathleen Wallace, Ellen F. Key , Timothy J. Shafer , John E. Casida, Glufosinate binds to N-methyl-D-aspartate
receptors and increases neuronal network activity in vitro. NeuroToxicology, 2014, 45: 38–47.
Matsumura N1, Takeuchi C, Hishikawa K, Fujii T, Nakaki T., Glufosinate ammonium induces convulsion through N-methyl-D-aspartate receptors in
mice. Neurosci Lett., 2001, 304(1-2): 123-5.
Murphy GG, Glanzman DL., Mediation of classical conditioning in Aplysia californica by long-term potentiation of sensorimotor synapses. Science, 1997,
278: 467-78.
Popescu G, et al. Reaction mechanism determines NMDAR response to repetitive stimulation. Nature. 2004, 430: 790-799.
Qiu S, Curras-Collazo MC., Histopathological and molecular changes produced by hippocampal microinjection of domoic acid. Neurotoxicol Teratol.,
2006a, 28: 354–362.
Qiu S, Pak CW, Curras-Collazo MC., Sequential involvement of distinct glutamate receptors in domoic acid-induced neurotoxicity in rat mixed cortical
cultures: Effect of multiple dose/duration paradigms, chronological age, and repeated exposure. Toxicol Sci., 2006b, 89: 243–256.
Traynelis SF, Wollmuth LP, McBain CJ, Menniti FS, Vance KM, Ogden KK, Hansen KB, Yuan H, Myers SJ, Dingledine R., Glutamate receptor ion
channels: structure, regulation, and function. Pharmacol Rev., 2010, 62(3):405-96.
Vale-Gonzalez C, Alfonso A, Sun˜ol C, Vieytes MR, Botana LM., Role of the plasma membrane calcium adenosine triphosphatase on domoate-induced
intracellular acidification in primary cultures of cerebellar granule cells. J Neurosci Res., 2006, 84: 326–337.
Watanabe T1, Sano T., Neurological effects of glufosinate poisoning with a brief review. Hum Exp Toxicol. 1998, 17: 35-9.
Xia S, et al., NMDARs mediate olfactory learning and memory in Drosophila. Curr Biol., 2005, 15:603-618.